HrcA regulon
Streptomyces avermitilis MA-4680, RegPrecise 3

Biological process: Heat shock response
Effector: Heat shock
Regulator family: HrcA
Regulator locus tag: SAV_5569
Regulog: HrcA - Streptomycetaceae
Regulator type: Transcription factor
Regulation mode: repressor
Size: 6 genes in 4 operons
Method: comparative genomics reconstruction; positions are relative to the first gene's start codon

Regulated operons:
- groL2. Sites: CTTGCACTCGGCAGGGGCGAGTGCTAA at -189 (score 6.9); TTAGCACTCTGAAGGTGAGAGTGATAA at -153 (score 6.6). Genes: groL2 (SAV_3931): Heat shock protein 60 family chaperone GroEL.
- hrcA-dnaJ. Site: CTGGCACTCGCGCGCGCTGAGTGCCAG at -62 (score 6.7). Genes: hrcA (SAV_5569): Heat shock response transcriptional regulator HrcA, HrcA family; dnaJ (SAV_5570): Chaperone protein DnaJ.
- groS-groL. Sites: TTGGCACTCCGCTTGACCGAGTGCTAA at -171 (score 6.6); CTGGCACTCCCCACTGGAGAGTGCCAG at -124 (score 7). Genes: groS (SAV_4991): Heat shock protein 60 family co-chaperone GroES; groL (SAV_4992): Heat shock protein 60 family chaperone GroEL.
- COG2331. Site: TTAGCACTCACTGAGTGAGAGTGCCAG at -38 (score 6.7). Genes: COG2331 (SAV_3678): Conserved hypothetical protein.
